U2SURP: innate immunity interactions
Curated in InnateDB. Organism: Homo sapiens.

ZRSR2 interacts with U2SURP (physical association). anti tag coimmunoprecipitation, epithelial cell, embryonic kidney cell line, PMID 26186194